tetradecanoate + reduced [NADPH--hemoprotein reductase] + O2 = 12-hydroxytetradecanoate + oxidized [NADPH--hemoprotein reductase] + H2O + H(+)
Rhea reaction RHEA:66876

Left side:
- tetradecanoate: CHEBI:30807; formula C14H27O2, charge -1; SMILES CCCCCCCCCCCCCC(=O)[O-]
- reduced [NADPH--hemoprotein reductase]: GENERIC:11964; reactive part FMNH2 (CHEBI:57618)
- O2 [dioxygen]: CHEBI:15379; formula O2, charge 0; SMILES O=O
Right side:
- 12-hydroxytetradecanoate [12-hydroxymyristate]: CHEBI:167546; formula C14H27O3, charge -1; SMILES CCC(O)CCCCCCCCCCC(=O)[O-]
- oxidized [NADPH--hemoprotein reductase]: GENERIC:11965; reactive part FMN (CHEBI:58210)
- H2O [water]: CHEBI:15377; formula H2O, charge 0; SMILES O
- H(+) [hydron]: CHEBI:15378; formula H, charge 1; SMILES [H+]
Reaction SMILES (left to right): CCCCCCCCCCCCCC(=O)[O-].CC1=C(C)C=C2C(=C1)NC1=C(NC(=O)NC1=O)N2C[C@H](O)[C@H](O)[C@H](O)COP(=O)([O-])[O-].O=O>>CCC(O)CCCCCCCCCCC(=O)[O-].CC1=C(C)C=C2C(=C1)/N=C1/C(=O)[N-]C(=O)N=C1N2C[C@H](O)[C@H](O)[C@H](O)COP(=O)([O-])[O-].[H]O[H].[H+]
Status: approved, chemically balanced.

Enzymes curated in Swiss-Prot (3 proteins, 3 organisms):
- Aspergillus oryzae (strain 3.042) (Yellow koji mold): CYP505C3, Self-sufficient cytochrome P450 monooxygenase CYP505C3 (I7ZK32; physiological direction left-to-right; experimental; PMID:36607403)
- Homo sapiens (Human): CYP4Z1, Cytochrome P450 4Z1 (Q86W10; physiological direction left-to-right; experimental; PMID:19090726)
- Oidiodendron maius (strain Zn): CYP505AG1, Self-sufficient cytochrome P450 monooxygenase CYP505AG1 (A0A0C3HJL3; physiological direction left-to-right; experimental; PMID:36607403)

Literature: PMID:19090726, PMID:36607403
